BioModels MODEL1803200001: Rozendaal2018 - Model Integrating Glucose and Lipid Dynamics

Publication: PMID 29879115

https://journals.plos.org/ploscompbiol/article?id=10.1371/journal.pcbi.1006145
Publication: In vivo and in silico dynamics of the development of Metabolic Syndrome. | Yvonne J W Rozendaal, Yanan Wang, Yared Paalvast, Lauren L Tambyrajah, Zhuang Li, Ko Willems van Dijk, Patrick C N Rensen, Jan A Kuivenhoven, Albert K Groen, Peter A J Hilbers, Natal A W van Riel | PLoS computational biology , 6/ 2018 , Volume 14 , Issue 6 , pages: e1006145 , PubMed ID: 29879115

Compartments: MINGLeD (size 1)

Species
- hep_TG: initial 285.997
- hep_FC: initial 20.1592
- hep_CE: initial 20.2553
- hep_G6P: initial 793.811
- hep_ACoA: initial 2679.9
- hep_BA: initial 2585.5
- per_TG: initial 25739
- per_C: initial 562.815
- per_G6P: initial 2.4729
- per_ACoA: initial 90.8662
- int_TG: initial 6.4849
- int_C: initial 0.6391
- int_BA: initial 63.5679
- pl_HDL_C: initial 2.1466
- pl_VLDL_C: initial 18.9467
- pl_FFA: initial 1.9222
- pl_G: initial 15.998
- pl_VLDL_TG: initial 9.7632
- dietary_AA: initial 1
- dietary_G: initial 1
- dietary_C: initial 1
- dietary_TG: initial 1
- int_AA: initial 1

Reactions
1. j_CM_TG_remn_upt_hep: int_TG => hep_TG
   rate = MINGLeD * Rate_Law_for_j_CM_TG_remn_upt_hep(k_CM_TG_remn_upt_hep, int_TG)
   with k_CM_TG_remn_upt_hep = 0.1
2. j_CM_TG_remn_upt_per: int_TG => per_TG
   rate = MINGLeD * Rate_Law_for_j_CM_TG_remn_upt_per(k_CM_TG_remn_upt_per, int_TG)
   with k_CM_TG_remn_upt_per = 0.1
3. j_CM_C_remn_upt: int_C => hep_FC
   rate = MINGLeD * Rate_Law_for_j_CM_C_remn_upt(k_CM_C_remn_upt, int_C)
   with k_CM_C_remn_upt = 0.1
4. j_AA_hep_glc: dietary_AA => hep_G6P
   rate = MINGLeD * Rate_Law_for_j_AA_hep_glc(k_AA_hep_upt, dietary_AA)
   with k_AA_hep_upt = 0.1
5. j_AA_per_glc: dietary_AA => per_G6P
   rate = MINGLeD * Rate_Law_for_j_AA_per_glc(k_AA_per_upt, dietary_AA)
   with k_AA_per_upt = 0.1
6. j_AA_hep_ket: dietary_AA => hep_ACoA
   rate = MINGLeD * Rate_Law_for_j_AA_hep_ket(k_AA_hep_upt, dietary_AA)
   with k_AA_hep_upt = 0.1
7. j_AA_per_ket: dietary_AA => per_ACoA
   rate = MINGLeD * Rate_Law_for_j_AA_per_ket(k_AA_per_upt, dietary_AA)
   with k_AA_per_upt = 0.1
8. j_G_hep_upt: pl_G => hep_G6P
   rate = MINGLeD * Rate_Law_for_j_G_hep_upt(k_G_hep_upt, pl_G)
   with k_G_hep_upt = 0.1
9. j_G_per_upt: pl_G => per_ACoA
   rate = MINGLeD * Rate_Law_for_j_G_per_upt(k_G_per_upt, pl_G)
   with k_G_per_upt = 0.1
10. j_G_hep_glycolysis: hep_G6P => 2 hep_ACoA
   rate = MINGLeD * Rate_Law_for_j_G_hep_glycolysis(k_hep_glycolysis, hep_G6P)
   with k_hep_glycolysis = 0.1
11. j_G_hep_GNG: hep_G6P => pl_G
   rate = MINGLeD * Rate_Law_for_j_G_hep_GNG(k_hep_GNG, hep_G6P)
   with k_hep_GNG = 0.1
12. j_G_per_glycolysis: per_G6P => 2 per_ACoA
   rate = MINGLeD * Rate_Law_for_j_G_per_glycolysis(k_per_glycolysis, per_G6P)
   with k_per_glycolysis = 0.1
13. j_VLDL_TG_upt: pl_VLDL_TG => per_TG
   rate = MINGLeD * Rate_Law_for_j_VLDL_TG_upt(k_VLDL_C_upt_per, pl_VLDL_TG)
   with k_VLDL_C_upt_per = 0.1
14. j_VLDL_C_upt_per: pl_VLDL_C => per_C
   rate = MINGLeD * Rate_Law_for_j_VLDL_C_upt_per(k_VLDL_C_upt_per, pl_VLDL_C)
   with k_VLDL_C_upt_per = 0.1
15. j_VLDL_C_hep_upt_remn: pl_VLDL_C => hep_CE
   rate = MINGLeD * Rate_Law_for_j_VLDL_C_hep_upt_remn(k_VLDL_C_hep_upt_remn, pl_VLDL_C)
   with k_VLDL_C_hep_upt_remn = 0.1
16. j_VLDL_TG_form: hep_TG => pl_VLDL_TG
   rate = MINGLeD * Rate_Law_for_j_VLDL_TG_form(k_VLDL_TG_form, hep_TG)
   with k_VLDL_TG_form = 0.1
17. j_VLDL_C_form: hep_CE => pl_VLDL_C
   rate = MINGLeD * Rate_Law_for_j_VLDL_C_form(k_VLDL_C_form, hep_CE)
   with k_VLDL_C_form = 0.1
18. j_HDL_C_form: per_C => pl_HDL_C
   rate = MINGLeD * Rate_Law_for_j_HDL_C_form(k_HDL_C_form, per_C)
   with k_HDL_C_form = 0.1
19. j_HDL_C_remn_upt: pl_HDL_C => hep_CE
   rate = MINGLeD * Rate_Law_for_j_HDL_C_remn_upt(k_HDL_C_remn_upt, pl_HDL_C)
   with k_HDL_C_remn_upt = 0.1
20. j_TICE: pl_VLDL_C => int_C
   rate = MINGLeD * Rate_Law_for_j_TICE(k_TICE, pl_VLDL_C)
   with k_TICE = 0.1
21. j_CETP: pl_HDL_C => pl_VLDL_C
   rate = MINGLeD * Rate_Law_for_j_CETP(k_CETP, pl_HDL_C)
   with k_CETP = 0.1
22. j_FA_hep_upt: 3 pl_FFA => hep_TG
   rate = MINGLeD * Rate_Law_for_j_FA_hep_upt(k_hep_FA_upt, pl_FFA)
   with k_hep_FA_upt = 0.1
23. j_TG_hep_betaox: hep_TG => 21.4 hep_ACoA
   rate = MINGLeD * Rate_Law_for_j_TG_hep_betaox(k_hep_betaox, hep_TG)
   with k_hep_betaox = 0.1
24. j_C_hep_biosynt: 13.5 hep_ACoA => hep_FC
   rate = MINGLeD * Rate_Law_for_j_C_hep_biosynt(k_hep_biosynt, hep_ACoA)
   with k_hep_biosynt = 0.1
25. j_TG_hep_DNL: 21.4 hep_ACoA => hep_TG
   rate = MINGLeD * Rate_Law_for_j_TG_hep_DNL(k_hep_DNL, hep_ACoA)
   with k_hep_DNL = 0.1
26. j_TG_per_lipolysis: per_TG => 3 pl_FFA
   rate = MINGLeD * Rate_Law_for_j_TG_per_lipolysis(k_LPL, per_TG)
   with k_LPL = 0.1
27. j_TG_per_betaox: per_TG => 21.4 per_ACoA
   rate = MINGLeD * Rate_Law_for_j_TG_per_betaox(k_per_betaox, per_TG)
   with k_per_betaox = 0.1
28. j_C_per_biosynt: 13.5 per_ACoA => per_C
   rate = MINGLeD * Rate_Law_for_j_C_per_biosynt(k_per_biosynt, per_ACoA)
   with k_per_biosynt = 0.1
29. j_TG_per_DNL: 21.4 per_ACoA => per_TG
   rate = MINGLeD * Rate_Law_for_j_TG_per_DNL(k_per_DNL, per_ACoA)
   with k_per_DNL = 0.1
30. j_CEH: hep_CE => hep_FC
   rate = MINGLeD * Rate_Law_for_j_CEH(k_CEH, hep_CE)
   with k_CEH = 0.1
31. j_BA_synt: hep_FC => int_BA
   rate = MINGLeD * Rate_Law_for_j_BA_synt(k_BA_synt, hep_FC)
   with k_BA_synt = 0.1
32. j_BA_bil_excr: hep_BA => int_BA
   rate = MINGLeD * Rate_Law_for_j_BA_bil_excr(k_BA_bil_exr, hep_BA)
   with k_BA_bil_exr = 0.1
33. j_BA_recycl: int_BA => hep_BA
   rate = MINGLeD * Rate_Law_for_j_BA_recycl(k_BA_recycl, int_BA)
   with k_BA_recycl = 0.1
34. j_C_bil_excr: hep_FC => int_C
   rate = MINGLeD * Rate_Law_for_j_BA_bil_excr(k_BA_bil_exr, hep_FC)
   with k_BA_bil_exr = 0.1
35. j_C_fec_excr: int_C => (nothing)
   rate = MINGLeD * Rate_Law_for_j_C_fec_excr(k_C_excr, int_C)
   with k_C_excr = 0.1
36. j_BA_fec_excr: int_BA => (nothing)
   rate = MINGLeD * Rate_Law_for_j_BA_fec_excr(k_BA_excr, int_BA)
   with k_BA_excr = 0.1
37. j_ACoA_hep_resp: hep_ACoA => (nothing)
   rate = MINGLeD * Rate_Law_for_j_ACoA_hep_resp(k_hep_resp, hep_ACoA)
   with k_hep_resp = 0.1
38. j_ACoA_per_resp: per_ACoA => (nothing)
   rate = MINGLeD * Rate_Law_for_j_ACoA_per_resp(k_per_resp, per_ACoA)
   with k_per_resp = 0.1
39. j_diet_G: dietary_G => pl_G
   rate = MINGLeD * Constant_flux__irreversible(diet_G)
40. j_diet_C: dietary_C => int_C
   rate = MINGLeD * Constant_flux__irreversible(diet_C)
41. j_diet_TG: dietary_TG => int_TG
   rate = MINGLeD * Constant_flux__irreversible(diet_TG)
42. j_diet_AA: dietary_AA => int_AA
   rate = MINGLeD * Constant_flux__irreversible(diet_AA)
43. j_ACAT: hep_FC => hep_CE
   rate = MINGLeD * Rate_Law_for_j_ACAT(k_ACAT, hep_FC)
   with k_ACAT = 0.1

Functions
- Constant_flux__irreversible(v) = v
- Rate_Law_for_j_VLDL_C_form(k_VLDL_C_form, hep_CE) = k_VLDL_C_form * hep_CE
- Rate_Law_for_j_BA_recycl(k_BA_recycl, int_BA) = k_BA_recycl * int_BA
- Rate_Law_for_j_VLDL_C_hep_upt_remn(k_VLDL_C_hep_upt_remn, pl_VLDL_C) = k_VLDL_C_hep_upt_remn * pl_VLDL_C
- Rate_Law_for_j_VLDL_C_upt_per(k_VLDL_C_upt_per, pl_VLDL_C) = k_VLDL_C_upt_per * pl_VLDL_C
- Rate_Law_for_j_VLDL_TG_form(k_VLDL_TG_form, hep_TG) = k_VLDL_TG_form * hep_TG
- Rate_Law_for_j_VLDL_TG_upt(k_VLDL_C_upt_per, pl_VLDL_C) = k_VLDL_C_upt_per * pl_VLDL_C
- Rate_Law_for_j_AA_hep_ket(k_AA_hep_upt, j_diet_AA) = 0.5 * k_AA_hep_upt * j_diet_AA
- Rate_Law_for_j_AA_hep_glc(k_AA_hep_upt, j_diet_AA) = 0.5 * k_AA_hep_upt * j_diet_AA
- Rate_Law_for_j_AA_per_glc(k_AA_per_upt, j_diet_AA) = 0.5 * k_AA_per_upt * j_diet_AA
- Rate_Law_for_j_C_fec_excr(k_C_excr, int_C) = k_C_excr * int_C
- Rate_Law_for_j_AA_per_ket(k_AA_per_upt, j_diet_AA) = 0.5 * k_AA_per_upt * j_diet_AA
- Rate_Law_for_j_BA_fec_excr(k_BA_excr, int_BA) = k_BA_excr * int_BA
- Rate_Law_for_j_ACAT(k_ACAT, hep_FC) = k_ACAT * hep_FC
- Rate_Law_for_j_ACoA_hep_resp(k_hep_resp, hep_ACoA) = k_hep_resp * hep_ACoA
- Rate_Law_for_j_ACoA_per_resp(k_per_resp, per_ACoA) = k_per_resp * per_ACoA
- Rate_Law_for_j_G_hep_upt(k_G_hep_upt, pl_G) = k_G_hep_upt * pl_G
- Rate_Law_for_j_BA_synt(k_BA_synt, hep_FC) = k_BA_synt * hep_FC
- Rate_Law_for_j_BA_bil_excr(k_BA_bil_exr, hep_BA) = k_BA_bil_exr * hep_BA
- Rate_Law_for_j_C_hep_biosynt(k_hep_biosynt, hep_ACoA) = k_hep_biosynt * hep_ACoA
- Rate_Law_for_j_C_per_biosynt(k_per_biosynt, per_ACoA) = k_per_biosynt * per_ACoA
- Rate_Law_for_j_CEH(k_CEH, hep_CE) = k_CEH * hep_CE
- Rate_Law_for_j_CETP(k_CETP, pl_VLDL_TG) = k_CETP * pl_VLDL_TG
- Rate_Law_for_j_CM_C_remn_upt(k_CM_C_remn_upt, int_C) = k_CM_C_remn_upt * int_C
- Rate_Law_for_j_CM_TG_remn_upt_hep(k_CM_TG_remn_upt_hep, int_TG) = k_CM_TG_remn_upt_hep * int_TG
- Rate_Law_for_j_CM_TG_remn_upt_per(k_CM_TG_remn_upt_per, int_TG) = k_CM_TG_remn_upt_per * int_TG
- Rate_Law_for_j_FA_hep_upt(k_hep_FA_upt, pl_FFA) = k_hep_FA_upt * pl_FFA
- Rate_Law_for_j_G_hep_GNG(k_hep_GNG, hep_G6P) = k_hep_GNG * hep_G6P
- Rate_Law_for_j_G_hep_glycolysis(k_hep_glycolysis, hep_G6P) = k_hep_glycolysis * hep_G6P
- Rate_Law_for_j_G_per_glycolysis(k_per_glycolysis, per_G6P) = k_per_glycolysis * per_G6P
- Rate_Law_for_j_G_per_upt(k_G_per_upt, pl_G) = k_G_per_upt * pl_G
- Rate_Law_for_j_HDL_C_form(k_HDL_C_form, per_C) = k_HDL_C_form * per_C
- Rate_Law_for_j_HDL_C_remn_upt(k_HDL_C_remn_upt, pl_HDL_C) = k_HDL_C_remn_upt * pl_HDL_C
- Rate_Law_for_j_TG_hep_betaox(k_hep_betaox, hep_TG) = k_hep_betaox * hep_TG
- Rate_Law_for_j_TG_hep_DNL(k_hep_DNL, hep_ACoA) = k_hep_DNL * hep_ACoA
- Rate_Law_for_j_TG_per_betaox(k_per_betaox, per_TG) = k_per_betaox * per_TG
- Rate_Law_for_j_TG_per_DNL(k_per_DNL, per_ACoA) = k_per_DNL * per_ACoA
- Rate_Law_for_j_TG_per_lipolysis(k_LPL, per_TG) = k_LPL * per_TG
- Rate_Law_for_j_TICE(k_TICE, pl_VLDL_C) = k_TICE * pl_VLDL_C

Parameters
k_CM_TG_remn_upt_hep = 19.1916 umol/day; k_CM_TG_remn_upt_per = 5.5779; k_CM_C_remn_upt = 3.686; k_AA_hep_upt = 0.9743; k_AA_per_upt = 0.0257; k_G_hep_upt = 786.161; k_G_per_upt = 0.0122; k_hep_glycolysis = 17.9571; k_hep_GNG = 2.3373e-14; k_per_glycolysis = 17.8623; k_VLDL_TG_upt = 6.3416; k_VLDL_C_upt_per = 0.0132
k_VLDL_hep_upt_remn = 0.1321; k_VLDL_TG_form = 0.2201; k_VLDL_C_form = 0.2462; k_HDL_C_form = 0.1893; k_HDL_C_remn_upt = 50.8458; k_TICE = 0.1234; k_CETP = 0.0215; k_hep_FA_upt = 44.834; k_hep_betaox = 0.5355; k_hep_biosynt = 0.0236; k_hep_DNL = 0.0155; k_LPL = 0.0012
k_per_betaox = 0.0033; k_per_biosynt = 15.6347; k_per_DNL = 3.2615; k_ACAT = 2.8076; k_CEH = 7.7257; k_BA_synt = 5.28; k_BA_bil_excr = 0.0445; k_BA_recycl = 0.0783; k_C_bil_excr = 0.0536; k_C_excr = 1.7259; k_BA_excr = 1.7313; k_hep_resp = 12.3712
k_per_resp = 2.9734; diet_G = 5449.5; diet_C = 228.362; diet_TG = 1463.7; diet_AA = 4870.7